Pathway: D-alanine biosynthesis
Organism: Pseudomonas entomophila (strain DSM 28517 / CCUG 61470 / CECT 7985 / L48)

Class: Amino-acid biosynthesis

Sub-pathway: D-alanine from L-alanine
Step 1 of 1: Alanine racemase, gene alr (PSEEN5415), UniProt Q1I2V7, EC 5.1.1.1
  L-alanine = D-alanine [RHEA:20249]
  Cofactors: pyridoxal 5'-phosphate
  Evidence for the pathway: by sequence model
